JAM3
Organism: Homo sapiens
Identifier: Q9BX67
Protein name: Junctional adhesion molecule C

Regulation collected from pathway and interaction resources:
- JAM2 (Junctional adhesion molecule B) acts on JAM3 [Baccin2019, CellCall, CellChatDB, CellPhoneDB, HPRD, ICELLNET, KEGG, Lit-BM-17, Wang, Wojtowicz2020, connectomeDB2020; PMID 24357068, 11590146, 16093349, 12070135, 11823489, 21982860]
- PARD3 (Partitioning defective 3 homolog) activates JAM3 [Cellinker, DOMINO, HINT, SPIKE, Wang; PMID 17916321, 17057644, 12953056]
- JAM3 (Junctional adhesion molecule C) acts on JAM3 [Baccin2019, CellChatDB, CellPhoneDB, ICELLNET, Lit-BM-17; PMID 16118203, 21982860]
- TJP1 (Tight junction protein 1) acts on JAM3 [Cellinker, HPRD, Wang; PMID 17916321, 12953056]
- MXRA8 (Matrix remodeling-associated protein 8) acts on JAM3 [Cellinker; PMID 32589946]
- Signalling regulators without a cited paper, each inhibits JAM3: PPP2CA, PPP2CB, PPP2R1A, PPP2R1B [Wang]
- Signalling regulators without a cited paper, each activates JAM3: PRKCA, PRKCB, PRKCD, PRKCE, PRKCG, PRKCH, PRKCQ [Wang]
- AR (Androgen receptor) regulates transcription of JAM3 [HTRIdb; PMID 20610535]
- Binding partners, no direction known: PICK1 [HINT, HPRD; PMID 15811349, 33961781]

Intercellular roles and location: adhesion, cell adhesion, cell surface, cell surface ligand, extracellular, intracellular, ligand, plasma membrane, plasma membrane transmembrane, secreted, tight junction, transmembrane